Data on one enzyme class from the literature (BRENDA) (part 5 of 6)

Lan Thanh Bien, T.; Tsuji, S.; Tanaka, K.; Takenaka, S.; Yoshida, K. Secretion of heterologous thermostable cellulases in Bacillus subtilis (2014), J. Gen. Appl. Microbiol., 60, 175-182.
Organisms: Acetivibrio thermocellus, Acetivibrio thermocellus DSM 1237
Application: synthesis (heterologous expression in Bacillus subtilis combined with customized signal peptides for secretion from a random libraries with 173 different signal peptides originating from the Bacillus subtilis genome. The customized signal peptide does not affect enzyme performance when assayed on carboxymethyl cellulose, phosphoric acid swollen cellulose, and microcrystalline cellulose) [Acetivibrio thermocellus]

Brady, S.; Sreelatha, S.; Feng, Y.; Chundawat, S.; Lang, M. Cellobiohydrolase 1 from Trichoderma reesei degrades cellulose in single cellobiose steps (2015), Nature Commun., 6, 10149.
Organisms: Trichoderma reesei, Trichoderma reesei QM6a
Substrates and products: use of an optical tweezers-based single-molecule motility assay for precision tracking of Cel7A. Direct observation of motility during degradation reveals processive runs and distinct steps on the scale of 1 nm. Cel7A is not mechanically limited, can work against 20 pN loads and speeds up when assisted. The fundamental stepping cycle likely includes energy from glycosidic bonds and other sources. The catalytic domain alone is sufficient for processive motion [Trichoderma reesei, Trichoderma reesei QM6a]
Application: analysis (development of an optical tweezers-based single-molecule motility assay for precision tracking of Cel7A. Direct observation of motility during degradation reveals processive runs and distinct steps on the scale of 1 nm. Cel7A is not mechanically limited, can work against 20 pN loads and speeds up when assisted. The fundamental stepping cycle likely includes energy from glycosidic bonds and other sources. The catalytic domain alone is sufficient for processive motion) [Trichoderma reesei]

Hong, J.; Yang, H.; Zhang, K.; Liu, C.; Zou, S.; Zhang, M. Development of a cellulolytic Saccharomyces cerevisiae strain with enhanced cellobiohydrolase activity (2014), World J. Microbiol. Biotechnol., 30, 2985-2993.
Organisms: Aspergillus aculeatus, Trichoderma reesei
Application: degradation (construction of a consolidated bioprocessing-enabling yeast by constitutive expression of genes Cbh1 from Aspergillus aculeatus, Cbh1 and Cbh2 from Hypocrea jecorina. Additionally, Hypocrea jecorina Eg2, Aspergillus aculeatus Bgl1 are integrated into the Saccharomyces cerevisiae chromosome. The resultant strains expressing uni-, bi-, and trifunctional cellulases, respectively, exhibit corresponding cellulase activities and both the activities and glucose producing activity ascends. Evaluation in acid- and alkali-pretreated corncob containing media with 5 FPU exogenous cellulase/g biomass loading shows that compared with the control strains, the engineered strains efficiently ferment pretreated corncob to ethanol) [Aspergillus aculeatus, Trichoderma reesei]

Wei, H.; Wang, W.; Alahuhta, M.; Vander, Wall, T.; Baker, J.O.; Taylor, L.E. 2nd; Decker, S.R.; Himmel, M.E.; Zhang, M. Engineering towards a complete heterologous cellulase secretome in Yarrowia lipolytica reveals its potential for consolidated bioprocessing (2014), Biotechnol. Biofuels, 7, 148.
Organisms: Rasamsonia emersonii, Trichoderma reesei
Substrates and products: avicel + H2O -> cellobiose + D-glucose [Trichoderma reesei, Rasamsonia emersonii]
Post-translational modification: glycoprotein [Rasamsonia emersonii]; glycoprotein (in the case of Trichoderma reesei/Talatomyces emersonii chimeric cellobiohydrolase I containing the catalytic domain from Talaromyces emersonii and the linker and carbohydrate-binding module from Trichoderma reesei which is expressed from Yarrowia, the overall magnitude of glycosylation is similar or only slightly higher than that for native cellobiohydrolase I produced in Trichoderma reesei) [Trichoderma reesei]
Variants: expression of Trichoderma reesei/Talatomyces emersonii chimeric cellobiohydrolase I containing the catalytic domain from Talaromyces emersonii and the linker and carbohydrate-binding module from Trichoderma reesei in Yarrowia lipolytica [Trichoderma reesei, Rasamsonia emersonii]
Molecular weight: 52000 Da (native enzyme produced in Trichoderma reesei, deglycosylated form (with Endo H treatment), SDS-PAGE) [Trichoderma reesei]; 53000 Da (Trichoderma reesei/Talatomyces emersonii chimeric cellobiohydrolase I containing the catalytic domain from Talaromyces emersonii and the linker and carbohydrate-binding module from Trichoderma reesei, deglycosylated form (with Endo H treatment), SDS-PAGE) [Trichoderma reesei, Rasamsonia emersonii]; 61000 Da (native enzyme produced in Trichoderma reesei, glycosylated form (without Endo H treatment), SDS-PAGE) [Trichoderma reesei]; 63000 Da (Trichoderma reesei/Talatomyces emersonii chimeric cellobiohydrolase I containing the catalytic domain from Talaromyces emersonii and the linker and carbohydrate-binding module from Trichoderma reesei, glycosylated form (without Endo H treatment), SDS-PAGE) [Trichoderma reesei, Rasamsonia emersonii]
Cloning: folding and/or post-translation modification of heterologous enzyme in Yarrowia lipolytica cannot completely mimic that in the original source strain. Trichoderma reesei/Talatomyces emersonii chimeric cellobiohydrolase I containing the catalytic domain from Talaromyces emersonii and the linker and carbohydrate-binding module from Trichoderma reesei [Trichoderma reesei, Rasamsonia emersonii]
Application: biofuel production (successful expression of a chimeric cellobiohydrolase I with essentially full native activity in Yarrowia lipolytica. Yarrowia lipolytica strains can be genetically engineered, ultimately by heterologous expression of fungal cellulases and other enzymes, to directly convert lignocellulosic substrates to biofuels) [Trichoderma reesei, Rasamsonia emersonii]

Parkkinen, T.; Koivula, A.; Vehmaanperae, J.; Rouvinen, J. Preliminary X-ray analysis of cellobiohydrolase Cel7B from Melanocarpus albomyces (2007), Acta Crystallogr. Sect. F, 63, 754-757 .
Organisms: Melanocarpus albomyces
Crystal structure: to 1.6 A resolution, four monomers per asymmetric unit

Howard, R.; Masoko, P.; Mowa, M.; Abotsi, E.; Howard, S. Characterisation of a chimeric Phanerochaete chrysosporium cellobiohydrolase expressed from Escherichia coli (2004), Afr. J. Biotechnol., 3, 349-352 .
Organisms: Phanerodontia chrysosporium
Substrates and products: avicel + H2O -> cellobiose; carboxymethyl cellulose + H2O -> cellobiose
Subunits: x * 80000, SDS-PAGE, recombinant protein fused to glutathione S-transferase
pH optimum: 6
Temperature optimum: 55 °C
pH stability: 6 (stable for 24 h)
Thermal stability: 55 °C (pH 6.0, stable for 24 h)

Voutilainen, S.P.; Boer, H.; Alapuranen, M.; Jaenis, J.; Vehmaanperae, J.; Koivula, A. Improving the thermostability and activity of Melanocarpus albomyces cellobiohydrolase Cel7B (2009), Appl. Microbiol. Biotechnol., 83, 261-272 .
Organisms: Melanocarpus albomyces
Substrates and products: 2-chloro-4-nitrophenyl beta-D-lactoside + H2O -> 2-chloro-4-nitrophenol + D-lactose; 4-methylumbelliferyl beta-D-lactopyranoside + H2O -> 4-methylumbelliferone + lactose
Inhibitors (-): cellobiose (mixed type inhibition)
Ki: 0.005 mM for cellobiose (mutant G4C/M70C/S290T, pH 6.0, 22°C); 0.0055 mM for cellobiose (mutant G4C/M70C, pH 6.0, 22°C); 0.006 mM for cellobiose (wild-type, pH 6.0, 22°C); 0.0066 mM for cellobiose (mutant S290T, pH 6.0, 22°C)
KM: 0.23 mM for 4-methylumbelliferyl beta-D-lactopyranoside (wild-type, pH 6.0, 22°C); 0.28 mM for 4-methylumbelliferyl beta-D-lactopyranoside (mutant S290T, pH 6.0, 22°C); 0.3 mM for 4-methylumbelliferyl beta-D-lactopyranoside (mutant G4C/M70C, pH 6.0, 22°C); 0.3 mM for 4-methylumbelliferyl beta-D-lactopyranoside (mutant G4C/M70C/S290T, pH 6.0, 22°C); 0.62 mM for 2-chloro-4-nitrophenyl beta-D-lactoside (wild-type, pH 6.0, 22°C); 0.75 mM for 2-chloro-4-nitrophenyl beta-D-lactoside (mutant G4C/M70C/S290T, pH 6.0, 22°C); 1 mM for 2-chloro-4-nitrophenyl beta-D-lactoside (mutant G4C/M70C, pH 6.0, 22°C); 1.16 mM for 2-chloro-4-nitrophenyl beta-D-lactoside (mutant S290T, pH 6.0, 22°C)
kcat: 0.017 s-1 for 2-chloro-4-nitrophenyl beta-D-lactoside (wild-type, pH 6.0, 22°C); 0.02 s-1 for 2-chloro-4-nitrophenyl beta-D-lactoside (mutant S290T, pH 6.0, 22°C); 0.08 s-1 for 4-methylumbelliferyl beta-D-lactopyranoside (mutant G4C/M70C, pH 6.0, 22°C); 0.11 s-1 for 4-methylumbelliferyl beta-D-lactopyranoside (mutant S290T, pH 6.0, 22°C); 0.12 s-1 for 4-methylumbelliferyl beta-D-lactopyranoside (mutant G4C/M70C/S290T, pH 6.0, 22°C); 0.14 s-1 for 4-methylumbelliferyl beta-D-lactopyranoside (wild-type, pH 6.0, 22°C); 0.165 s-1 for 2-chloro-4-nitrophenyl beta-D-lactoside (mutant G4C/M70C/S290T, pH 6.0, 22°C); 0.182 s-1 for 2-chloro-4-nitrophenyl beta-D-lactoside (mutant G4C/M70C, pH 6.0, 22°C)
kcat/KM: 0.017 mM-1 s-1 for 2-chloro-4-nitrophenyl beta-D-lactoside (mutant G4C/M70C, pH 6.0, 22°C); 0.017 mM-1 s-1 for 2-chloro-4-nitrophenyl beta-D-lactoside (mutant S290T, pH 6.0, 22°C); 0.022 mM-1 s-1 for 2-chloro-4-nitrophenyl beta-D-lactoside (mutant G4C/M70C/S290T, pH 6.0, 22°C); 0.027 mM-1 s-1 for 2-chloro-4-nitrophenyl beta-D-lactoside (wild-type, pH 6.0, 22°C); 0.27 mM-1 s-1 for 4-methylumbelliferyl beta-D-lactopyranoside (mutant G4C/M70C, pH 6.0, 22°C); 0.38 mM-1 s-1 for 4-methylumbelliferyl beta-D-lactopyranoside (mutant S290T, pH 6.0, 22°C); 0.4 mM-1 s-1 for 4-methylumbelliferyl beta-D-lactopyranoside (mutant G4C/M70C/S290T, pH 6.0, 22°C); 0.62 mM-1 s-1 for 4-methylumbelliferyl beta-D-lactopyranoside (wild-type, pH 6.0, 22°C)
Variants: G4C/M70C (introduction of disulfide bridge, improvement of thermostability by 2.5 degrees and increased activity towards microcrystalline cellulose at 75°C); G4C/M70C/S290T (improvement of thermostability by 4.0 degrees and increased activity towards microcrystalline cellulose at 75°C); linking of a cellulose-binding module improves the thermostability by 2.5 degrees and causes a clear increase in the hydrolysis activity towards Avicel at 70°C; S290T (improvement of thermostability by 1.5 degrees)
Subunits: x * 47500, calculated, x * 50000, SDS-PAGE, x * 65000, SDS-PAGE of recombinant protein carrying a cellulose-binding module
Thermal stability: 68 °C (melting temperature, wild-type); 70 °C (melting temperature, mutant S290T); 70.5 °C (melting temperature, mutant carrying a cellulose-binding module); 71 °C (melting temperature, mutant G4C/M70C); 72.5 °C (melting temperature, mutant G4C/M70C/S290T)
Cloning: expression in Saccharomyces cerevisiae

Henriksson, G.; Salumets, A.; Divne, C.; Petersson, G. Studies of cellulose binding by cellobiose dehydrogenase and a comparison with cellobiohydrolase 1 (1997), Biochem. J., 324, 833-838 .
Organisms: Trichoderma reesei
Function: physiological function (comparison of the binding isotherm to cellulose of cellobiose dehydrogenase (CDH) from Phanerochaete chrysosporium with that of cellobiohydrolase 1 (CBH 1) from Trichoderma reesei. The binding of both enzymes decreases in the presence of ethylene glycol, increases in the presence of ammonium sulfate and is unaffected by sodium chloride)

Ganju, R.K.; Murthy, S.K.; Vithayathil, P.J. Purification and characterization of two cellobiohydrolases from Chaetomium thermophile var. coprophile (1989), Biochim. Biophys. Acta, 993, 266-274 .
Organisms: Thermochaetoides thermophila
Substrates and products: carboxymethylcellulose + H2O -> cellobiose + ?; lichenan + H2O -> ?; enzyme degrades highly ordered crystalline forms of cellulose, i.e., cotton, microcrystalline cellulose, and Whatman CCAI cellulose, more readily than soluble polysaccharides such as lichenan, glucan, xylan and carboxymethylcellulose; phosphoric acid-swollen cellulose + H2O -> cellobiose + ?
Post-translational modification: glycoprotein (22.8% carbohydrate content)
Subunits: monomer (1 * 40000, SDS-PAGE)
Molecular weight: 42000 Da (gel fitlration)
pH optimum: 6.4
Temperature optimum: 70 °C
Thermal stability: 70 °C (1 h, 40% loss of activity); 80 °C (1 h, 60% loss of activity)

Silva, J.C.; Guimaraes, L.H.; Salgado, J.C.; Furriel, R.P.; Polizeli, M.L.; Rosa, J.C.; Jorge, J.A. Purification and biochemical characterization of glucose-cellobiose-tolerant cellulases from Scytalidium thermophilum (2013), Folia Microbiol. (Praha), 58, 561-568 .
Organisms: Mycothermus thermophilus
Substrates and products: avicel + H2O -> ?; carboxymethyl cellulose + H2O -> cellobiose; no substrates: starch, xylan, cellobiose. Filter paper is a very poor substrate
Activators (+): 2-mercaptoethanol (1 mM, 177% of initial activity); cysteine (1 mM, 132% of initial activity); dithiothreitol (1 mM, 158% of initial activity); Mn2+ (1 mM, 155% of initial activity)
Inhibitors (-): Cu2+ (1 mM, 94% of initial activity); Hg2+ (1 mM complete loss of activity); NH4+ (1 mM, 70% of initial activity)
Specific activity: 11.7 µmol/min/mg (pH 4.0, 55°C)
Post-translational modification: glycoprotein (11% carbohydrate content)
Subunits: monomer (1 * 51200, SDS-PAGE)
Molecular weight: 50400 Da (isoform cellulase I, gel filtration)
pH optimum: 4
Temperature optimum: 60-65 °C
pI: 6.2 (isoelectric focusing)
Thermal stability: 60 °C (1 h, stable)

Li, Y.; Li, H.; Li, A.; Li, D. Cloning of a gene encoding thermostable cellobiohydrolase from the thermophilic fungus Chaetomium thermophilum and its expression in Pichia pastoris (2009), J. Appl. Microbiol., 106, 1867-1875 .
Organisms: Thermochaetoides thermophila
Substrates and products: 4-nitrophenyl beta-D-cellobioside + H2O -> 4-nitrophenol + D-cellobiose; avicel + H2O -> ?; filter paper + H2O -> ?
KM: 970 mM for 4-nitrophenyl beta-D-cellobioside (pH 5.0, 50°C)
Post-translational modification: glycoprotein (1.3% carbohydrate content)
Subunits: x * 48000, SDS-PAGE, x * 476360, calculated; mature protein CBH3 only comprises a catalytic domain and lacks cellulose-binding domain and a hinge region
pH optimum: 5
Temperature optimum: 60 °C
Thermal stability: 70 °C (60 min, 60% residual activity); 80 °C (half-life 10 min)
Cloning: expression in Pichia pastoris

Parkkinen, T.; Koivula, A.; Vehmaanperae, J.; Rouvinen, J. Crystal structures of Melanocarpus albomyces cellobiohydrolase Cel7B in complex with cello-oligomers show high flexibility in the substrate binding (2008), Protein Sci., 17, 1383-1394 .
Organisms: Melanocarpus albomyces
Crystal structure: free and in complex with cellobiose, cellotriose, and cellotetraose, at 1.6-2.1 A resolution. Four molecules in the asymmetric unit, with characteristic fold of a glycoside hydrolase family 7 cellobiohydrolase. The catalytic residues at the reducing end of the tunnel are conserved, and the mechanism is expected to be retaining. Enzyme shows large variations in the amino acid side chain conformations and in the positions of glycosyl units in the different cellooligomer complexes. In each complex structure, all glycosyl residues are in the chair conformation

Xin, D.; Yang, M.; Chen, X.; Zhang, Y.; Ma, L.; Zhang, J. Improving the hydrolytic action of cellulases by Tween 80 offsetting the lost activity of cellobiohydrolase Cel7A (2017), ACS Sust. Chem. Eng., 5, 11339-11345 .
Organisms: Trichoderma reesei
Natural substrates and products: cellulose + H2O -> cellobiose + ?
Substrates and products: 4-nitrophenyl D-cellobioside + H2O -> 4-nitrophenol + cellobiose; aqueous ammonia-pretreated corn stover + H2O -> ?; avicel + H2O -> ?; spruce + H2O -> ?
Activators (+): Tween 80 (specific activator, 20% increase of activity at 1 mM)
Inhibitors (-): when the enzyme is supplemented with a mixture of inhibitors (0.5 mg/ml lignin, 0.5 mg/ml hemicelluloses, and 0.5 mM hemicellulose oligomers), 60% of the original cellobiohydrolase activity is lost
KM: 0.44 mM for 4-nitrophenyl D-cellobioside (in the presence of 1 mM Tween 80, at pH 5.0 and 50°C); 0.81 mM for 4-nitrophenyl D-cellobioside (in the absence of Tween 80, at pH 5.0 and 50°C)

Hobdey, S.E.; Knott, B.C.; Haddad Momeni, M.; Taylor, L.E.; Borisova, A.S.; Podkaminer, K.K.; VanderWall, T.A.; Himmel, M.E.; Decker, S.R.; Beckham, G.T.; Stahlberg, J. Biochemical and structural characterizations of two Dictyostelium cellobiohydrolases from the amoebozoa kingdom reveal a high level of conservation between distant phylogenetic trees of life (2016), Appl. Environ. Microbiol., 82, 3395-3409 .
Organisms: Dictyostelium discoideum, Dictyostelium purpureum
Natural substrates and products: cellulose + H2O -> cellobiose + ? [Dictyostelium discoideum, Dictyostelium purpureum]
Substrates and products: 4-nitrophenyl beta-D-lactopyranoside + H2O -> 4-nitrophenol + beta-D-lactose [Dictyostelium discoideum, Dictyostelium purpureum]; avicel + H2O -> ? [Dictyostelium discoideum, Dictyostelium purpureum]; phosphoric acid-swollen cellulose + H2O -> ? [Dictyostelium discoideum, Dictyostelium purpureum]; pretreated corn stover + H2O -> ? [Dictyostelium discoideum, Dictyostelium purpureum]
Inhibitors (-): cellobiose (competitive inhibition) [Dictyostelium discoideum, Dictyostelium purpureum]
Ki: 0.13 mM for cellobiose (at pH 5.0 and 40°C) [Dictyostelium purpureum]; 0.205 mM for cellobiose (at pH 5.0 and 40°C) [Dictyostelium discoideum]
KM: 3.4 mM for 4-nitrophenyl beta-D-lactopyranoside (at pH 5.0 and 40°C) [Dictyostelium discoideum, Dictyostelium purpureum]
kcat: 0.27 s-1 for 4-nitrophenyl beta-D-lactopyranoside (at pH 5.0 and 40°C) [Dictyostelium discoideum]; 0.6 s-1 for 4-nitrophenyl beta-D-lactopyranoside (at pH 5.0 and 40°C) [Dictyostelium purpureum]
pH optimum: 5 [Dictyostelium discoideum, Dictyostelium purpureum]
Temperature optimum: 45 °C [Dictyostelium discoideum]; 55 °C [Dictyostelium purpureum]
Thermal stability: 53 °C (melting temperature) [Dictyostelium discoideum]; 62 °C (melting temperature) [Dictyostelium purpureum]
Crystal structure: sitting drop vapor diffusion method, using 0.1 M sodium malonate, pH 7.0 and 12% (w/v) PEG 3350 [Dictyostelium purpureum]; sitting drop vapor diffusion method, using 12.5% (w/v) polyethylene glycol 1000, 12.5% (w/v) PEG 3350, 12.5% (v/v) 2-methyl-2,4-pentanediol, 0.1 M sodium HEPES-MOPS pH 7.5, 0.03 M MgCl2, and 0.03 M CaCl2 [Dictyostelium discoideum]
Cloning: expressed in Trichoderma reesei [Dictyostelium discoideum, Dictyostelium purpureum]
Purification: ammonium sulfate precipitation, phenyl Sepharose column chromatography, Source 15Q column chromatography, and Superdex 75 gel filtration [Dictyostelium discoideum, Dictyostelium purpureum]

Badino, S.F.; Kari, J.; Christensen, S.J.; Borch, K.; Westh, P. Direct kinetic comparison of the two cellobiohydrolases Cel6A and Cel7A from Hypocrea jecorina (2017), Biochim. Biophys. Acta, 1865, 1739-1745 .
Organisms: Trichoderma reesei
Natural substrates and products: cellulose + H2O -> cellobiose + ?
Substrates and products: avicel + H2O -> ?
kcat: 0.87 s-1 for Avicel (at pH 5.0 and 25°C)
Cloning: expressed in Aspergillus oryzae

Dotsenko, A.; Gusakov, A.; Volkov, P.; Rozhkova, A.; Sinitsyn, A. N-linked glycosylation of recombinant cellobiohydrolase I (Cel7A) from Penicillium verruculosum and its effect on the enzyme activity (2016), Biotechnol. Bioeng., 113, 283-291 .
Organisms: Talaromyces verruculosus
Natural substrates and products: cellulose + H2O -> cellobiose + ?
Substrates and products: 4-nitrophenyl beta-D-lactoside + H2O -> 4-nitrophenol + beta-D-lactose; avicel + H2O -> ? (highest activity); beta-glucan + H2O -> ?; milled aspen wood + H2O -> ?; no activity with carboxymethyl cellulose, 4-nitrophenyl beta-D-glucopyranoside, and 4-nitrophenyl beta-D-galactopyranoside
Inhibitors (-): cellobiose
Specific activity: 0.028 µmol/min/mg (wild type enzyme, with 4-nitrophenyl beta-D-lactoside as substrate, at pH 4.0 and 40°C); 0.036 µmol/min/mg (mutant enzyme N194A, with 4-nitrophenyl beta-D-lactoside as substrate, at pH 4.0 and 40°C); 0.038 µmol/min/mg (mutant enzyme N45A, with 4-nitrophenyl beta-D-lactoside as substrate, at pH 4.0 and 40°C); 0.039 µmol/min/mg (mutant enzyme N388A, with 4-nitrophenyl beta-D-lactoside as substrate, at pH 4.0 and 40°C); 0.041 µmol/min/mg (mutant enzyme N388A, with beta-glucan as substrate, at pH 4.0 and 40°C); 0.044 µmol/min/mg (mutant enzyme N194A, with beta-glucan as substrate, at pH 4.0 and 40°C); 0.047 µmol/min/mg (wild type enzyme, with beta-glucan as substrate, at pH 4.0 and 40°C); 0.117 µmol/min/mg (mutant enzyme N45A, with beta-glucan as substrate, at pH 4.0 and 40°C); 0.17 µmol/min/mg (mutant enzyme N194A, with Avicel as substrate, at pH 4.0 and 40°C); 0.19 µmol/min/mg (mutant enzyme N388A, with Avicel as substrate, at pH 4.0 and 40°C); 0.2 µmol/min/mg (wild type enzyme, with Avicel as substrate, at pH 4.0 and 40°C); 0.22 µmol/min/mg (mutant enzyme N45A, with Avicel as substrate, at pH 4.0 and 40°C)
Post-translational modification: glycoprotein (the enzyme has four potential N-glycosylation sites at its catalytic module: Asn45, Asn194, Asn388, and Asn430)
Variants: N194A (the substrate digestion rates of the mutant are notably lower relative to the wild type enzyme); N388A (the substrate digestion rates of the mutant are notably lower relative to the wild type enzyme); N45A (the mutation leads to a significant increase in the rate of Avicel and milled aspen wood hydrolysis compared to the wild type enzyme)
Subunits: x * 70000, SDS-PAGE
pH optimum: 4
Thermal stability: 50-65 °C (the enzyme is stable at 50°C at least for 3 h. At 60 and 65°C, the enzyme half-life times are in the range of 40-43 min and 11-13 min, respectively)
Cloning: expressed in Penicillium canescens strain PCA10
Purification: ammonium sulfate precipitation, Source 15Q column chromatography, and Source 15 isopropyl column chromatography

Ranaei Siadat, S.; Mollasalehi, H.; Heydarzadeh, N. Substrate affinity and catalytic efficiency are improved by decreasing glycosylation sites in Trichoderma reesei cellobiohydrolase I expressed in Pichia pastoris (2016), Biotechnol. Lett., 38, 483-488 .
Organisms: Trichoderma reesei
Natural substrates and products: cellulose + H2O -> cellobiose + ?
Substrates and products: carboxymethyl cellulose + H2O -> ?
Post-translational modification: glycoprotein
Variants: N45A (the mutant shows 114% of wild type activity); N45A/N64A (the mutant shows 143% of wild type activity); N64A (the mutant shows 106% of wild type activity)
Subunits: x * 100000, glycosylated recombinant enzyme, SDS-PAGE; x * 65000, deglycosylated recombinant enzyme, SDS-PAGE
pH optimum: 5
Temperature optimum: 70 °C
Cloning: expressed in Pichia pastoris Pichia Pink strain2

Kadowaki, M.A.S.; Higasi, P.; de Godoy, M.O.; Prade, R.A.; Polikarpov, I. Biochemical and structural insights into a thermostable cellobiohydrolase from Myceliophthora thermophila (2018), FEBS J., 285, 559-579 .
Organisms: Thermothelomyces thermophilus, Thermothelomyces thermophilus DSM 1799
Natural substrates and products: cellulose + H2O -> cellobiose + ? [Thermothelomyces thermophilus, Thermothelomyces thermophilus DSM 1799]
Substrates and products: 4-nitrophenyl beta-D-cellobioside + H2O -> 4-nitrophenol + cellobiose (0.9% activity compared to phosphoric acid-swollen cellulose) [Thermothelomyces thermophilus, Thermothelomyces thermophilus DSM 1799]; avicel + H2O -> ? (4% activity compared to phosphoric acid-swollen cellulose) [Thermothelomyces thermophilus, Thermothelomyces thermophilus DSM 1799]; bacterial cellulose + H2O -> ? (13% activity compared to phosphoric acid-swollen cellulose) [Thermothelomyces thermophilus, Thermothelomyces thermophilus DSM 1799]; filter paper + H2O -> ? (21% activity compared to phosphoric acid-swollen cellulose) [Thermothelomyces thermophilus]; phosphoric acid-swollen cellulose + H2O -> ? (100% activity) [Thermothelomyces thermophilus, Thermothelomyces thermophilus DSM 1799]; sigmacell + H2O -> ? (2% activity compared to phosphoric acid-swollen cellulose) [Thermothelomyces thermophilus]
Metals and ions: Ca2+ (107% activity at 1 mM) [Thermothelomyces thermophilus]; Co2+ (127% activity at 1 mM) [Thermothelomyces thermophilus]; dithiothreitol (108% activity at 1 mM) [Thermothelomyces thermophilus]; K+ (115% activity at 1 mM) [Thermothelomyces thermophilus]; Li+ (110% activity at 1 mM) [Thermothelomyces thermophilus]; Mg2+ (115% activity at 1 mM) [Thermothelomyces thermophilus]; Mn2+ (115% activity at 1 mM) [Thermothelomyces thermophilus]; not influenced by Ni2+ [Thermothelomyces thermophilus]; Triton X-100 (110% activity at 1% (v/v)) [Thermothelomyces thermophilus]; Tween 20 (116% activity at 1% (v/v)) [Thermothelomyces thermophilus]
Activators (+): not influenced by 2-mercaptoethanol [Thermothelomyces thermophilus]
Inhibitors (-): Cu2+ (53% residual activity at 1 mM) [Thermothelomyces thermophilus]; ethanol (41% residual activity at 1 mM) [Thermothelomyces thermophilus]; Fe2+ (93% residual activity at 1 mM; % residual activity at 1 mM) [Thermothelomyces thermophilus]; methanol (68% residual activity at 1 mM) [Thermothelomyces thermophilus]; SDS (complete inhibition at 0.1% (w/v)) [Thermothelomyces thermophilus]
KM: 0.57 mM for 4-nitrophenyl beta-D-cellobioside (at 50°C in 50 mM sodium acetate (pH 5.0)) [Thermothelomyces thermophilus]
kcat: 0.112 s-1 for 4-nitrophenyl beta-D-cellobioside (at 50°C in 50 mM sodium acetate (pH 5.0)) [Thermothelomyces thermophilus]
kcat/KM: 0.196 mM-1 s-1 for 4-nitrophenyl beta-D-cellobioside (at 50°C in 50 mM sodium acetate (pH 5.0)) [Thermothelomyces thermophilus]
Post-translational modification: glycoprotein [Thermothelomyces thermophilus]
Subunits: monomer (1 * 66000, SDS-PAGE) [Thermothelomyces thermophilus]; monomer (1 * 53998, MALDI-TOF mass spectrometry) [Thermothelomyces thermophilus]; monomer (1 * 54000, calculated from amino acid sequence) [Thermothelomyces thermophilus]
pH optimum: 4.5 [Thermothelomyces thermophilus]
pH range: 4-6 (more than 60% activity between pH 4.0 and 6.0) [Thermothelomyces thermophilus]
Temperature optimum: 70 °C [Thermothelomyces thermophilus]
Temperature range: 50-75 °C (more than 45% activity between 50 and 75°C) [Thermothelomyces thermophilus]
Thermal stability: 50-70 °C (the enzyme has a half-life of 60 min at 70°C and after incubation for 72 h retains more than 80% of enzymatic activity at 60°C and 100% at 50°C, respectively) [Thermothelomyces thermophilus]
Crystal structure: hanging drop vapor diffusion method, using 25% (w/v) PEG 8K and 2.5 mM CaCl2 [Thermothelomyces thermophilus]
Purification: Q Sepharose column chromatography and DEAE-Sephadex gel filtration [Thermothelomyces thermophilus]

Tang, S.L.; Bubner, P.; Bauer, S.; Somerville, C.R. O-Glycan analysis of cellobiohydrolase I from Neurospora crassa (2016), Glycobiology, 26, 670-677 .
Organisms: Neurospora crassa, Neurospora crassa NCU09680
Natural substrates and products: cellulose + H2O -> cellobiose + ? [Neurospora crassa, Neurospora crassa NCU09680]
Subunits: x * 65000, SDS-PAGE [Neurospora crassa]
Purification: ammonium sulfate precipitation and MonoQ column chromatography [Neurospora crassa]

Kont, R.; Kari, J.; Borch, K.; Westh, P.; Vaeljamaee, P. Inter-domain synergism is required for efficient feeding of cellulose chain into active site of cellobiohydrolase Cel7A (2016), J. Biol. Chem., 291, 26013-26023 .
Organisms: Trichoderma reesei, Trichoderma reesei QM 9414
Natural substrates and products: cellulose + H2O -> cellobiose + ? [Trichoderma reesei, Trichoderma reesei QM 9414]
Substrates and products: amorphous cellulose + H2O -> ? [Trichoderma reesei, Trichoderma reesei QM 9414]; avicel + H2O -> ? [Trichoderma reesei, Trichoderma reesei QM 9414]; bacterial cellulose + H2O -> ? [Trichoderma reesei, Trichoderma reesei QM 9414]
Variants: W38A (the mutant shows an increased Km value for Avicel compared to the wild type enzyme) [Trichoderma reesei]
Cloning: expressed in Aspergillus oryzae [Trichoderma reesei]

Goedegebuur, F.; Dankmeyer, L.; Gualfetti, P.; Karkehabadi, S.; Hansson, H.; Jana, S.; Huynh, V.; Kelemen, B.R.; Kruithof, P.; Larenas, E.A.; Teunissen, P.J.M.; Stahlberg, J.; Payne, C.M.; Mitchinson, C.; Sandgren, M. Improving the thermal stability of cellobiohydrolase Cel7A from Hypocrea jecorina by directed evolution (2017), J. Biol. Chem., 292, 17418-17430 .
Organisms: Trichoderma reesei
Natural substrates and products: cellulose + H2O -> cellobiose + ?
Substrates and products: 4-methylumbelliferyl beta-lactoside + H2O -> 4-methylumbelliferol + beta-lactose
Variants: G22D/N49S/A68T/P227L/S278P/T296P (the mutant shows an increase in melting temperature and a greater half-life compared with the wild type enzyme); S8P/G22D/T41I/N49S/A68T/S113N/P227L /D249K/S278P/T296P/N301R (the mutant shows an increase in melting temperature and a greater half-life compared with the wild type enzyme); S8P/T41I/N49S/A68T/N89D/S92T/S113N /S196T/P227L/D249K/T255P/S278P/E295K /T296P/T332Y/V403D/S411F/T462I (the mutant, which is active up to 75°C, shows a 10.4°C increase in melting temperature and a 44fold greater half-life compared with the wild type enzyme)
Temperature optimum: 53 °C
Temperature range: 50-65 °C (the activity is highest at 53°C and slightly lower at 65°C, whereas the enzyme is practically inactive at 75°C)
Thermal stability: 62-69 °C (the melting temperature is 62.5°C. The wild type enzyme shows half-lives of 19.9, 9.3 and 8.6 min at 62°C, 66°C, and 69°C, respectively)
Crystal structure: sitting drop vapor diffusion method, using 25.5% (w/v) PEG 4000, 0.17 M ammonium sulfate, and 15% (v/v) glycerol
Cloning: expressed in Aspergillus niger variant awamori AP4
Purification: ammonium sulfate precipitation and phenyl Sepharose resin column chromatography

Silveira, R.L.; Skaf, M.S. Concerted motions and large-scale structural fluctuations of Trichoderma reesei Cel7A cellobiohydrolase (2018), Phys. Chem. Chem. Phys., 20, 7498-7507 .
Organisms: Trichoderma reesei
Natural substrates and products: cellulose + H2O -> cellobiose + ?
Post-translational modification: glycoprotein

Badino, S.F.; Bathke, J.K.; S?rensen, T.H.; Windahl, M.S.; Jensen, K.; Peters, G.H.J.; Borch, K.; Westh, P. The influence of different linker modifications on the catalytic activity and cellulose affinity of cellobiohydrolase Cel7A from Hypocrea jecorina (2017), Protein Eng. Des. Sel., 30, 495-501 .
Organisms: Trichoderma reesei
Natural substrates and products: cellulose + H2O -> cellobiose + ?
Substrates and products: avicel + H2O -> cellobiose
Post-translational modification: glycoprotein
Subunits: x * 83000, SDS-PAGE
Purification: phenyl Sepharose column chromatography, Source 15Q column chromatography, and Sephadex G-25 gel filtration

Enzyme: EC 3.2.1.176: cellulose 1,4-beta-cellobiosidase (reducing end).
Lan Thanh Bien 2014, Protein: celS (A3DH67) [Acetivibrio thermocellus, Acetivibrio thermocellus DSM 1237]
Lan Thanh Bien 2014, Names used: celS [Acetivibrio thermocellus]
Brady 2015, Protein: cel7a (G0RVK1) [Trichoderma reesei, Trichoderma reesei QM6a]
Hong 2014, Protein: cbh1 (P62694) [Trichoderma reesei]
Hong 2014, Names used: CBH1 [Aspergillus aculeatus, Trichoderma reesei]
Wei 2014, Protein: cbh1 (Q8TFL9) [Rasamsonia emersonii]; cbh1 (P62694) (i.e. Hypocrea jecorina) [Trichoderma reesei]
Wei 2014, Names used: cellobiohydrolase I [Trichoderma reesei, Rasamsonia emersonii]
Parkkinen 2007b, Protein: cel7B (Q8J0K6)
Parkkinen 2007b, Names used: Cel7B
Howard 2004, Protein: CBH1 (P13860)
Howard 2004, Names used: CBH1; CbhI.1
Voutilainen 2009b, Protein: cel7B (Q8J0K6)
Voutilainen 2009b, Names used: Cel7B
Henriksson 1997, Names used: CBH1; cellobiohydrolase 1
Li 2009, Protein: A3F8V2
Li 2009, Names used: Cbh3
Parkkinen 2008b, Protein: cel7B (Q8J0K6)
Parkkinen 2008b, Names used: Cel7B
Xin 2017, Names used: Cel7A; cellobiohydrolase
Hobdey 2016b, Protein: DDB_G0268446 (Q55FE6) [Dictyostelium discoideum, Dictyostelium purpureum]
Hobdey 2016b, Names used: Cel7A [Dictyostelium discoideum, Dictyostelium purpureum]; cellobiohydrolase [Dictyostelium discoideum, Dictyostelium purpureum]; GH7 CBH [Dictyostelium discoideum, Dictyostelium purpureum]
Badino 2017a, Protein: cbh2 (P07987)
Badino 2017a, Names used: CBH; Cel6A; cellobiohydrolase
Dotsenko 2016b, Names used: Cel7A; cellobiohydrolase I
Ranaei Siadat 2016, Names used: CBH I; Cel7A; cellobiohydrolase I; exoglucanase
Kadowaki 2018, Protein: G2Q665 [Thermothelomyces thermophilus, Thermothelomyces thermophilus DSM 1799]
Kadowaki 2018, Names used: CBH [Thermothelomyces thermophilus]; Cel7A [Thermothelomyces thermophilus]; cellobiohydrolase [Thermothelomyces thermophilus]
Tang 2016, Names used: CBHI [Neurospora crassa]; cellobiohydrolase I [Neurospora crassa]
Kont 2016, Names used: Cel7A [Trichoderma reesei]; cellobiohydrolase [Trichoderma reesei]
Goedegebuur 2017, Protein: cbh1 (P62694)
Goedegebuur 2017, Names used: Cel7A; cellobiohydrolase; cellobiohydrolase I
Silveira 2018, Names used: Cel7A; cellobiohydrolase
Badino 2017b, Names used: Cel7A; cellobiohydrolase